Androstanedione
Organism: Homo sapiens

Receptors in cell-cell communication lists:
- AR (Androgen receptor): listed by MetaLinksDB; metabolite binding; score 632
- ESR1 (Estrogen receptor): listed by MetaLinksDB; metabolite binding; score 290
- ESR2 (Estrogen receptor beta): listed by MetaLinksDB; metabolite binding; score 290
- ESRRA (Steroid hormone receptor ERR1): listed by MetaLinksDB; metabolite binding; score 290
- ESRRB (Steroid hormone receptor ERR2): listed by MetaLinksDB; metabolite binding; score 290
- ESRRG (Estrogen-related receptor gamma): listed by MetaLinksDB; metabolite binding; score 290
- NR0B1 (Nuclear receptor subfamily 0 group B member 1): listed by MetaLinksDB; metabolite binding; score 290
- NR0B2 (Nuclear receptor subfamily 0 group B member 2): listed by MetaLinksDB; metabolite binding; score 290
- NR1H2 (Oxysterols receptor LXR-beta): listed by MetaLinksDB; metabolite binding; score 290
- NR1H3 (Oxysterols receptor LXR-alpha): listed by MetaLinksDB; metabolite binding; score 290
- NR1H4 (Bile acid receptor): listed by MetaLinksDB; metabolite binding; score 290
- NR1I2 (Nuclear receptor subfamily 1 group I member 2): listed by MetaLinksDB; metabolite binding; score 290
- NR1I3 (Nuclear receptor subfamily 1 group I member 3): listed by MetaLinksDB; metabolite binding; score 290
- NR2C1 (Nuclear receptor subfamily 2 group C member 1): listed by MetaLinksDB; metabolite binding; score 290
- NR2C2 (Nuclear receptor subfamily 2 group C member 2): listed by MetaLinksDB; metabolite binding; score 290
- NR2E1 (Nuclear receptor subfamily 2 group E member 1): listed by MetaLinksDB; metabolite binding; score 290
- NR2F1 (COUP transcription factor 1): listed by MetaLinksDB; metabolite binding; score 290
- NR2F2 (COUP transcription factor 2): listed by MetaLinksDB; metabolite binding; score 290
- NR2F6 (Nuclear receptor subfamily 2 group F member 6): listed by MetaLinksDB; metabolite binding; score 290
- NR3C1 (Glucocorticoid receptor): listed by MetaLinksDB; metabolite binding; score 290
- NR3C2 (Mineralocorticoid receptor): listed by MetaLinksDB; metabolite binding; score 290
- NR6A1 (Nuclear receptor subfamily 6 group A member 1): listed by MetaLinksDB; metabolite binding; score 290
- PGR (Progesterone receptor): listed by MetaLinksDB; metabolite binding; score 359
- PPARD (Peroxisome proliferator-activated receptor delta): listed by MetaLinksDB; metabolite binding; score 290
- PPARG (Peroxisome proliferator-activated receptor gamma): listed by MetaLinksDB; metabolite binding; score 290
- RARA (Retinoic acid receptor alpha): listed by MetaLinksDB; metabolite binding; score 290
- RARB (Retinoic acid receptor beta): listed by MetaLinksDB; metabolite binding; score 290
- RARG (Retinoic acid receptor gamma): listed by MetaLinksDB; metabolite binding; score 290
- RXRA (Retinoic acid receptor RXR-alpha): listed by MetaLinksDB; metabolite binding; score 290
- RXRB (Retinoic acid receptor RXR-beta): listed by MetaLinksDB; metabolite binding; score 290
- RXRG (Retinoic acid receptor RXR-gamma): listed by MetaLinksDB; metabolite binding; score 290
- THRA (Thyroid hormone receptor alpha): listed by MetaLinksDB; metabolite binding; score 290
- THRB (Thyroid hormone receptor beta): listed by MetaLinksDB; metabolite binding; score 290
- VDR (Vitamin D3 receptor): listed by MetaLinksDB; metabolite binding; score 290